napsin-A
KEGG ortholog K08565
Symbol: NAPSA
EC: 3.4.23.-

Pathways
Lysosome (map04142)

Functional classification
KEGG Orthology (KO) > Brite Hierarchies > Protein families: metabolism > Peptidases and inhibitors
Peptidases and inhibitors > Aspartic peptidases > Family A1: pepsin family

Genes in model organisms
Homo sapiens (human): NAPSA
Mus musculus (house mouse): Napsa
Rattus norvegicus (rat): Napsa

References
Chuman Y et al. Napsin A, a member of the aspartic protease family, is abundantly expressed in normal lung and kidney tissue and is expressed in lung adenocarcinomas. FEBS Lett 462:129-34 (1999) doi:10.1016/S0014-5793(99)01493-3
